MICU2 (Homo sapiens): relations recorded in HumanCyc
These relations were computed from reaction records, so a cited paper may support only one of the underlying steps.

MICU2 controls transport of the chemical calcium(2+) [PMID 7399049, 20693986, 21685886, 21685888, 23101630, 23409044 and 10 more].
MICU2 is in a complex with MCU [PMID 14681455, 24231807, 31533452, 32093523, 32315830, 32494073]; MCUB [PMID 14681455, 24231807, 31533452, 32093523, 32315830]; MICU1 [PMID 14681455, 24231807, 31533452, 32093523, 32315830, 32494073]; SMDT1 [PMID 14681455, 24231807, 31533452, 32093523, 32315830, 32494073].